Prok2 (MGI:MGI:1354178)
GO-CAM causal activity model. Organism: Mus musculus.

Annotated activities:
- Prok2 acts causally upstream of or within circadian rhythm [direct assay: PMID 12024206]